Organism: Homo sapiens
Location: Cell membrane; Multi-pass membrane protein; Multi-pass membrane protein; Cell junction; synapse; postsynaptic cell membrane
General function: Involved in ionotropic glutamate receptor activity
Specific function: Ionotropic glutamate receptor. L-glutamate acts as an excitatory neurotransmitter at many synapses in the central nervous system. Binding of the excitatory neurotransmitter L- glutamate induces a conformation change, leading to the opening of the cation channel, and thereby converts the chemical signal to an electrical impulse. The receptor then desensitizes rapidly and enters a transient inactive state, characterized by the presence of bound agonist
Domains: ANF_receptor (PF01094), Lig_chan (PF00060), Lig_chan-Glu_bd (PF10613)

## Associated metabolites
Calcium; L-Glutamic acid (PMID 17139284, 17016423, 7679210, 1279377, 7838123); Butabarbital (PMID 11264449, 10487207); Butalbital (PMID 11264449, 10487207); Talbutal (PMID 11264449, 10487207); Pentobarbital (PMID 11264449, 10487207); Secobarbital (PMID 11264449, 10487207); Metharbital (PMID 11264449, 10487207); Thiopental (PMID 11264449, 10487207); Primidone (PMID 11264449, 10487207); Methylphenobarbital (PMID 11264449, 10487207); Amobarbital (PMID 11264449, 10487207); Aprobarbital (PMID 11264449, 10487207); Butethal (PMID 11264449, 10487207); Heptabarbital (PMID 11264449, 10487207); 3'-Hydroxyhexobarbital (PMID 11264449, 10487207); Ethanol (PMID 19270242)

## Gene Ontology
Component: cell part; membrane
Function: transmembrane transporter activity; substrate-specific transmembrane transporter activity; ion transmembrane transporter activity; ion channel activity; ligand-gated ion channel activity; extracellular ligand-gated ion channel activity; excitatory extracellular ligand-gated ion channel activity; extracellular-glutamate-gated ion channel activity; glutamate receptor activity; ionotropic glutamate receptor activity; molecular transducer activity; signal transducer activity; transmembrane receptor activity; receptor activity; transporter activity
Process: establishment of localization; ion transport; transport

## References
PMID 15489334, PMID 15247289, PMID 7523595, PMID 8003671, PMID 14687553

Protein: Glutamate receptor 2 (gene GRIA2, UniProt P42262, HMDBP07718, locus 4q32-q33); also called AMPA-selective glutamate receptor 2, GluA2, GluR-2, GluR-B, GluR-K2, Glutamate receptor ionotropic, AMPA 2